MNXR191366: 1,2-diacyl-sn-glycerol-3-diphosphate phosphohydrolase

Reaction: Phosphatidate + 2 H(+) + phosphate = 1,2-diacylglycerol 3-diphosphate + H2O
Mass and charge balanced.
Compounds:
- Phosphatidate (MNXM1107826; keggC:C00416), C5H7O8P*2, charge 0, SMILES [*]C(=O)OCC(COP(=O)(O)O)OC([*])=O
- H(+) (MNXM1; mnx:PROTON), H, charge 1, SMILES [H+]
- phosphate (MNXM9; chebi:43474), HO4P, charge -2, SMILES [H]OP(=O)([O-])[O-]
- 1,2-diacylglycerol 3-diphosphate (MNXM733511; chebi:52643), C5H8O11P2*2, charge 0, SMILES [*]C(=O)OCC(COP(=O)(O)OP(=O)(O)O)OC([*])=O
- H2O (WATER; mnx:WATER), H2O, charge 0, SMILES [H]O[H]
EC numbers: 3.6.1.75 (diacylglycerol diphosphate phosphatase)

The same reaction in each source database:
- KEGG R09644 (1,2-diacyl-sn-glycerol-3-diphosphate phosphohydrolase): 1,2-Diacyl-sn-glycerol 3-diphosphate + H2O <=> Phosphatidate + Orthophosphate
